Curated chemical-gene interactions, Comparative Toxicogenomics Database
Organism: Sus scrofa

Interactions in context:
- the compound inhibits the reaction [Aldosterone results in increased activity of NFE2L2 protein] (PMID 24512358)

Compound: Eplerenone (MeSH D000077545)
